ORNITHINE-LIPIDS (cpd27709) in ModelSEED biochemistry

formula C11H18N2O5R2, charge 0; SMILES *CC(=O)O[C@H](C*)CC(=O)N[C@@H](CCC[NH3+])C(=O)[O-]

Synonyms: an Nalpha-[(3R)-3-(acyloxy)acyl]-L-ornithine; an ornithine amide lipid; an ornithine lipid

MetaCyc ORNITHINE-LIPIDS

Formed in:
- Acyl-[acyl-carrier protein] + LYSO-ORNITHINE-LIPIDS <=> ACP + ORNITHINE-LIPIDS (rxn22900, EC 2.3.1.-, 2.3.1.270)
Consumed in:
- S-Adenosyl-L-methionine + ORNITHINE-LIPIDS <=> S-Adenosyl-homocysteine + H+ + N-Methyl-Ornithine-Lipid (rxn41702)
- 3 S-Adenosyl-L-methionine + ORNITHINE-LIPIDS <=> 3 S-Adenosyl-homocysteine + 3 H+ + NNN-Trimethyl-Ornithine-Lipid (rxn42330, EC 2.1.1.344)
- O2 + 2-Oxoglutarate + ORNITHINE-LIPIDS <=> CO2 + Succinate + 2-OH-Ornithine-Lipids (rxn46856, EC 1.14.11.58)